MNXR201335: reaction in the MetaNetX namespace

Reaction: reduced [NADPH--hemoprotein reductase] (MNXM1090405) + 6-deoxycathasterone (MNXM1371645) + O2 (MNXM735438) = oxidized [NADPH--hemoprotein reductase] (MNXM1090406) + 6-deoxoteasterone (MNXM735212) + H2O (WATER)
Not balanced or not checked.

The same reaction in each source database:
- Rhea 69811: 6-deoxycathasterone + reduced [NADPH--hemoprotein reductase] + O2 = 6-deoxoteasterone + oxidized [NADPH--hemoprotein reductase] + H2O + H(+)
